Relations between molecules in a Homo sapiens pathway from Biofactoid.
The pairs below are inferred automatically from reactions and complexes. Any citations are for those, not for the pair itself.

- di-antennary complex N-glycan group affects CSH1, CSH2, ELOF1, UVSSA.
- Found in complexes with one another: CSH1, CSH2, ELOF1, UVSSA.

Genes (4): CSH1, CSH2, ELOF1, UVSSA
Small molecules (1): di-antennary complex N-glycan group

Pathway: ELOF1 is a transcription-coupled DNA repair factor that directs RNA polymerase II ubiquitylation.